3,4-dihydroxybenzoate biosynthesis in Fusarium vanettenii (strain ATCC MYA-4622 / CBS 123669 / FGSC 9596 / NRRL 45880 / 77-13-4) (Fusarium solani subsp. pisi)

Class: Aromatic compound metabolism

Sub-pathway: 3,4-dihydroxybenzoate from 3-dehydroquinate
Step 1 of 2: Catabolic 3-dehydroquinase 1, gene qutE1, UniProt C7ZKL6, EC 4.2.1.10
  3-dehydroquinate = 3-dehydroshikimate + H2O [RHEA:21096]
  Evidence for the pathway: by sequence model
Step 1 of 2: Catabolic 3-dehydroquinase 2, gene qutE2, UniProt C7Z622, EC 4.2.1.10
  3-dehydroquinate = 3-dehydroshikimate + H2O [RHEA:21096]
  Evidence for the pathway: by sequence model
